Phenylalanine (cpd01400) in ModelSEED biochemistry

formula C9H11NO2, charge 0, mass 165.0; SMILES [NH3+]C(Cc1ccccc1)C(=O)[O-]; InChIKey COLNVLDHVKWLRT-UHFFFAOYSA-N

Synonyms: DL-Phenylalanine; alpha-Amino-beta-phenylpropionic acid

KEGG C02057

Formed in:
- L-Glutamate + Chloroplast Phenylpyruvate <=> 2-Oxoglutarate + Phenylalanine (rxn33963, EC 2.6.1.57)
- Arogenate <=> H2O + CO2 + Phenylalanine (rxn33965, EC 4.2.1.91)
- ADP [inside] + Phenylalanine [outside] => ATP [inside] + Phenylalanine [inside] (rxn34128)
- ADP [inside] + Phenylalanine [inside] => ATP [inside] + Phenylalanine [outside] (rxn34129)
Consumed in:
- H+ [outside] + Phenylalanine [outside] <=> L-Phenylalanine [inside] + H+ [inside] (rxn11337)